References for The Mitochondrial Organic Anion Channel (MOAC) Family (TC 9.C.6)

Antonenkov, V.D., S. Mindthoff, S. Grunau, R. Erdmann, and J.K. Hiltunen. (2009). An involvement of yeast peroxisomal channels in transmembrane transfer of glyoxylate cycle intermediates. Int J Biochem. Cell Biol. 41: 2546-2554.